PUL4 (SGD:S000005346)
Organism: Saccharomyces cerevisiae S288C
Type: Gene Ontology causal activity model

Annotated activities:
- PUL4 has no recorded biological process [no data found: GO_REF:0000015]
- PUL4 has sequence-specific DNA binding [high throughput direct assay: PMID 19111667]
- PUL4 has zinc ion binding [automatically integrated combinatorial: PMID 30358795]
Other statements:
- PUL4 has no recorded location [no data found: GO_REF:0000015]